mancozeb
Homo sapiens, Comparative Toxicogenomics Database, MeSH C013099

Mancozeb results in decreased expression of mRNA:
- ACTMAP, ANGPTL1, AR, ATP1A2, CCDC106, CFAP126, CLDN16, CTF1, EFCAB12, ESR1, ESR2, GLYATL3, HNRNPA3P1, IFITM2, IGHV3-38, ITGB3, KRTAP2-2, MIR3685, MUC1, NHLRC1, OR2L3, PCDHB14, RB1-DT, SCX, SERPINF1, SLC14A1, SULT2B1, TGFB1I1, ZNF358 (PMID 33396126)
- BCL2, OGG1, XRCC1 (PMID 27235710)
- CYP2E1, CYP3A4 (PMID 31096615)
- TP53 (PMID 22369882)

Mancozeb results in increased expression of mRNA:
- IGHM, LTB4R2, MIR421, MIR4267, NPIPB11, OR1S1, PRL, SEPTIN11, SNORD82 (PMID 33396126)
- BAX, CDKN1A, GADD45A, MDM2, PTGES, TP53 (PMID 27235710)

Mancozeb results in decreased activity of protein:
- HDAC3, HDAC6, SIRT1, SIRT2, SIRT3 (PMID 21251949)
- AR (PMID 23871939)
- CAT (PMID 23024109)

Mancozeb results in decreased expression of protein:
- CYP1A1, CYP2B6, CYP3A4 (PMID 31096615)
- ESR2, ITGB3, MUC1 (PMID 33396126)
- TP53 (PMID 22369882)

Mancozeb results in increased expression of protein:
- CCND1, PTGS2, S100A6, S100A9 (PMID 21375462)
- CYCS (PMID 27016407)
- F3 (PMID 25569083)

Mancozeb results in increased activity of protein:
- CASP3, CASP7, CASP8, CASP9 (PMID 22824503)
- TEK (PMID 21251949)

Mancozeb results in increased phosphorylation of protein:
- CDC25C, ELK1, RELA (PMID 21375462)

Mancozeb affects the expression of protein:
- IL2 (PMID 9012323)

Mancozeb affects the localization of protein:
- RELA (PMID 27235710)

Interactions in context:
- [Maneb co-treated with mancozeb co-treated with iprodione co-treated with enilconazole co-treated with Chlorpyrifos co-treated with Diazinon co-treated with Dimethoate] results in decreased expression of ALDH2 mRNA (PMID 34830855)
- [Maneb co-treated with mancozeb co-treated with iprodione co-treated with enilconazole co-treated with Chlorpyrifos co-treated with Diazinon co-treated with Dimethoate] results in decreased expression of and results in decreased activity of ALDH2 protein (PMID 34830855)
- mancozeb inhibits the reaction [Dihydrotestosterone binds to and results in increased activity of AR protein] (PMID 23871939)
- mancozeb inhibits the reaction [Metribolone binds to and results in increased activity of AR protein] (PMID 23871939)
- lupeol inhibits the reaction [mancozeb results in increased expression of BAX mRNA] (PMID 27235710)
- [Sulfur co-treated with mancozeb co-treated with metrafenone] results in decreased expression of BAX mRNA (PMID 35564597)
- [Sulfur co-treated with mancozeb] results in decreased expression of BAX mRNA (PMID 35564597)
- lupeol inhibits the reaction [mancozeb results in decreased expression of BCL2 mRNA] (PMID 27235710)
- [Sulfur co-treated with mancozeb co-treated with metrafenone] results in decreased expression of BCL2 mRNA (PMID 35564597)
- [Sulfur co-treated with mancozeb] results in decreased expression of BCL2 mRNA (PMID 35564597)
- Acetylcysteine inhibits the reaction [mancozeb results in decreased activity of CAT protein] (PMID 27235710)
- lupeol inhibits the reaction [mancozeb results in decreased activity of CAT protein] (PMID 27235710)
- Quercetin inhibits the reaction [mancozeb results in decreased activity of CAT protein] (PMID 23024109)
- lupeol inhibits the reaction [mancozeb results in increased expression of CDKN1A mRNA] (PMID 27235710)
- [Glyphosate co-treated with 2,4-Dichlorophenoxyacetic Acid co-treated with mancozeb co-treated with Atrazine] results in increased expression of CXCL8 protein (PMID 37236337)
- mancozeb inhibits the reaction [Lipopolysaccharides results in increased secretion of CXCL8 protein] (PMID 16112155)
- lupeol inhibits the reaction [mancozeb results in increased expression of GADD45A mRNA] (PMID 27235710)
- [Maneb co-treated with mancozeb co-treated with iprodione co-treated with enilconazole co-treated with Chlorpyrifos co-treated with Diazinon co-treated with Dimethoate] results in increased expression of H2AX protein (PMID 34830855)
- mancozeb inhibits the reaction [Lipopolysaccharides results in increased secretion of IL1B protein] (PMID 16112155)
- 2-(2-amino-3-methoxyphenyl)-4H-1-benzopyran-4-one inhibits the reaction [mancozeb results in increased activity of MAPK1 protein] (PMID 21375462)
- mancozeb results in increased localization of and results in increased activity of MAPK1 protein (PMID 21375462)
- 2-(2-amino-3-methoxyphenyl)-4H-1-benzopyran-4-one inhibits the reaction [mancozeb results in increased activity of MAPK3 protein] (PMID 21375462)
- mancozeb results in increased localization of and results in increased activity of MAPK3 protein (PMID 21375462)
- lupeol inhibits the reaction [mancozeb results in increased expression of MDM2 mRNA] (PMID 27235710)
- lupeol inhibits the reaction [mancozeb results in decreased expression of OGG1 mRNA] (PMID 27235710)
- mancozeb results in decreased activity of and results in increased oxidation of PARK7 protein (PMID 36842454)
- lupeol inhibits the reaction [mancozeb results in increased expression of PTGES mRNA] (PMID 27235710)
- Acetylcysteine inhibits the reaction [mancozeb affects the localization of RELA protein] (PMID 27235710)
- lupeol inhibits the reaction [mancozeb affects the localization of RELA protein] (PMID 27235710)
- mancozeb inhibits the reaction [Lipopolysaccharides affects the localization of and results in increased activity of RELA protein] (PMID 16112155)
- mancozeb inhibits the reaction [SLC5A5 protein results in increased uptake of Iodine] (PMID 27979590)
- mancozeb inhibits the reaction [Lipopolysaccharides results in increased expression of TNF mRNA] (PMID 16112155)
- mancozeb inhibits the reaction [Lipopolysaccharides results in increased secretion of TNF protein] (PMID 15893782, 16112155)
- mancozeb inhibits the reaction [Tetradecanoylphorbol Acetate results in increased secretion of TNF protein] (PMID 16112155)
- lupeol inhibits the reaction [mancozeb results in increased expression of TP53 mRNA] (PMID 27235710)
- lupeol inhibits the reaction [mancozeb results in decreased expression of XRCC1 mRNA] (PMID 27235710)

Effects on cell and tissue processes:
- [Maneb co-treated with mancozeb co-treated with iprodione co-treated with enilconazole co-treated with Chlorpyrifos co-treated with Diazinon co-treated with Dimethoate] affects acetaldehyde metabolic process, in Bone Marrow, Mesenchymal Stem Cells, Cells, Cultured (PMID 34830855)
- [[Maneb co-treated with mancozeb co-treated with iprodione co-treated with enilconazole co-treated with Chlorpyrifos co-treated with Diazinon co-treated with Dimethoate] affects acetaldehyde metabolic process] which results in increased abundance of Acetaldehyde, in Bone Marrow, Mesenchymal Stem Cells, Cells, Cultured (PMID 34830855)
- [Sulfur co-treated with mancozeb] affects apoptotic process, in Hep G2 Cells (PMID 35564597)
- [Sulfur co-treated with mancozeb co-treated with metrafenone] affects apoptotic process, in Hep G2 Cells (PMID 35564597)
- [Sulfur co-treated with mancozeb co-treated with metrafenone] results in increased apoptotic process, in A549 Cells (PMID 35564597)
- [Sulfur co-treated with mancozeb co-treated with penconazole] affects apoptotic process, in Hep G2 Cells (PMID 35564597)
- [Sulfur co-treated with mancozeb co-treated with penconazole] results in increased apoptotic process, in A549 Cells (PMID 35564597)
- [Sulfur co-treated with mancozeb] results in increased apoptotic process, in A549 Cells (PMID 35564597)
- [Maneb co-treated with mancozeb co-treated with iprodione co-treated with enilconazole co-treated with Chlorpyrifos co-treated with Diazinon co-treated with Dimethoate] results in decreased cell population proliferation, in Bone Marrow, Mesenchymal Stem Cells, Cells, Cultured (PMID 34830855)
- [Sulfur co-treated with mancozeb co-treated with metrafenone] results in decreased cell population proliferation, in Hep G2 Cells (PMID 35564597)
- [Sulfur co-treated with mancozeb co-treated with metrafenone] results in decreased cell population proliferation, in A549 Cells (PMID 35564597)
- [Sulfur co-treated with mancozeb co-treated with penconazole] results in decreased cell population proliferation, in Hep G2 Cells (PMID 35564597)
- [Sulfur co-treated with mancozeb co-treated with penconazole] results in decreased cell population proliferation, in A549 Cells (PMID 35564597)
- [Sulfur co-treated with mancozeb] results in decreased cell population proliferation, in Hep G2 Cells (PMID 35564597)
- [Sulfur co-treated with mancozeb] results in decreased cell population proliferation, in A549 Cells (PMID 35564597)
- mancozeb results in decreased cellular metabolic process, in Endometrium, Cell Line, Tumor (PMID 33396126)
- mancozeb results in decreased cellular metabolic process, in Blastocyst, Trophoblasts, Spheroids, Cellular (PMID 33396126)
- [Sulfur co-treated with mancozeb co-treated with metrafenone] results in decreased cellular metabolic process, in Hep G2 Cells (PMID 35564597)
- [Sulfur co-treated with mancozeb co-treated with metrafenone] results in decreased cellular metabolic process, in A549 Cells (PMID 35564597)
- [Sulfur co-treated with mancozeb co-treated with penconazole] results in decreased cellular metabolic process, in Hep G2 Cells (PMID 35564597)
- [Sulfur co-treated with mancozeb co-treated with penconazole] results in decreased cellular metabolic process, in A549 Cells (PMID 35564597)
- [Sulfur co-treated with mancozeb] results in decreased cellular metabolic process, in Hep G2 Cells (PMID 35564597)
- [Sulfur co-treated with mancozeb] results in decreased cellular metabolic process, in A549 Cells (PMID 35564597)
- mancozeb results in increased cellular response to DNA damage stimulus, in Hep G2 Cells (PMID 19591892)
- [Maneb co-treated with mancozeb co-treated with iprodione co-treated with enilconazole co-treated with Chlorpyrifos co-treated with Diazinon co-treated with Dimethoate] results in increased cellular senescence, in Bone Marrow, Mesenchymal Stem Cells, Cells, Cultured (PMID 34830855)
- [Maneb co-treated with mancozeb co-treated with iprodione co-treated with enilconazole co-treated with Chlorpyrifos co-treated with Diazinon co-treated with Dimethoate] results in increased DNA catabolic process, endonucleolytic, in Bone Marrow, Mesenchymal Stem Cells, Cells, Cultured (PMID 34830855)
- [[Maneb co-treated with mancozeb co-treated with iprodione co-treated with enilconazole co-treated with Chlorpyrifos co-treated with Diazinon co-treated with Dimethoate] results in increased DNA catabolic process, endonucleolytic] which results in increased expression of H2AX protein, in Bone Marrow, Mesenchymal Stem Cells, Cells, Cultured (PMID 34830855)
- ESR2 protein inhibits the reaction [mancozeb results in decreased heterotypic cell-cell adhesion], in Endometrium, Cell Line, Tumor (PMID 33396126)
- ITGB3 protein inhibits the reaction [mancozeb results in decreased heterotypic cell-cell adhesion], in Endometrium, Cell Line, Tumor (PMID 33396126)
- mancozeb results in decreased heterotypic cell-cell adhesion, in Endometrium, Cell Line, Tumor (PMID 33396126)
- mancozeb results in decreased heterotypic cell-cell adhesion, in Endometrium, Epithelial Cells, Cells, Cultured (PMID 33396126)
- mancozeb results in decreased learned vocalization behavior or vocal learning (PMID 27773359)
- Acetylcysteine inhibits the reaction [mancozeb results in increased lipid oxidation], in Lymphocytes, Cells, Cultured (PMID 27235710)
- Acetylcysteine inhibits the reaction [[mancozeb results in increased lipid oxidation] which results in increased abundance of Thiobarbituric Acid Reactive Substances], in Lymphocytes, Cells, Cultured (PMID 27235710)
- lupeol inhibits the reaction [mancozeb results in increased lipid oxidation], in Lymphocytes, Cells, Cultured (PMID 27235710)
- lupeol inhibits the reaction [[mancozeb results in increased lipid oxidation] which results in increased abundance of Thiobarbituric Acid Reactive Substances], in Lymphocytes, Cells, Cultured (PMID 27235710)
- mancozeb results in increased lipid oxidation, in Lymphocytes, Cells, Cultured (PMID 27235710)
- [mancozeb results in increased lipid oxidation] which results in increased abundance of Thiobarbituric Acid Reactive Substances, in Lymphocytes, Cells, Cultured (PMID 27235710)
- mancozeb affects menstrual cycle, in Genitalia, Female (PMID 15583372)
- [Sulfur co-treated with mancozeb co-treated with metrafenone] results in increased necrotic cell death, in Hep G2 Cells (PMID 35564597)
- [Sulfur co-treated with mancozeb co-treated with metrafenone] results in increased necrotic cell death, in A549 Cells (PMID 35564597)
- [Sulfur co-treated with mancozeb co-treated with penconazole] results in increased necrotic cell death, in Hep G2 Cells (PMID 35564597)
- [Sulfur co-treated with mancozeb co-treated with penconazole] results in increased necrotic cell death, in A549 Cells (PMID 35564597)
- [Sulfur co-treated with mancozeb] results in increased necrotic cell death, in Hep G2 Cells (PMID 35564597)
- [Sulfur co-treated with mancozeb] results in increased necrotic cell death, in A549 Cells (PMID 35564597)
- mancozeb results in increased negative regulation of trophoblast cell migration, in Trophoblasts, Cell Line, Tumor, Spheroids, Cellular (PMID 32446389)
- Acetylcysteine inhibits the reaction [mancozeb results in increased positive regulation of apoptotic process], in Lymphocytes, Cells, Cultured (PMID 27235710)
- lupeol inhibits the reaction [mancozeb results in increased positive regulation of apoptotic process], in Lymphocytes, Cells, Cultured (PMID 27235710)
- mancozeb results in increased positive regulation of apoptotic process, in Lymphocytes, Cells, Cultured (PMID 27235710)
- mancozeb results in increased positive regulation of cell death, in Hep G2 Cells (PMID 27016407)
- mancozeb results in increased positive regulation of cell death, in Hepatocytes (PMID 31096615)
- [mancozeb co-treated with Oleic Acid co-treated with Linoleic Acid] results in increased positive regulation of lipid storage, in Hep G2 Cells (PMID 27016407)
- Acetylcysteine inhibits the reaction [mancozeb results in decreased positive regulation of mitotic cell cycle phase transition], in Lymphocytes, Cells, Cultured (PMID 27235710)
- lupeol inhibits the reaction [mancozeb results in decreased positive regulation of mitotic cell cycle phase transition], in Lymphocytes, Cells, Cultured (PMID 27235710)
- mancozeb results in decreased positive regulation of mitotic cell cycle phase transition, in Lymphocytes, Cells, Cultured (PMID 27235710)
- Acetylcysteine inhibits the reaction [mancozeb results in increased positive regulation of NIK/NF-kappaB signaling], in Lymphocytes, Cells, Cultured (PMID 27235710)
- Acetylcysteine inhibits the reaction [[mancozeb results in increased positive regulation of NIK/NF-kappaB signaling] which affects the localization of RELA protein], in Lymphocytes, Cells, Cultured (PMID 27235710)
- lupeol inhibits the reaction [mancozeb results in increased positive regulation of NIK/NF-kappaB signaling], in Lymphocytes, Cells, Cultured (PMID 27235710)
- lupeol inhibits the reaction [[mancozeb results in increased positive regulation of NIK/NF-kappaB signaling] which affects the localization of RELA protein], in Lymphocytes, Cells, Cultured (PMID 27235710)
- mancozeb results in increased positive regulation of NIK/NF-kappaB signaling, in Lymphocytes, Cells, Cultured (PMID 27235710)
- [mancozeb results in increased positive regulation of NIK/NF-kappaB signaling] which affects the localization of RELA protein, in Lymphocytes, Cells, Cultured (PMID 27235710)
- [Glyphosate co-treated with 2,4-Dichlorophenoxyacetic Acid co-treated with mancozeb co-treated with Atrazine co-treated with aminomethylphosphonic acid (AMPA) co-treated with 2,4-Dichlorophenoxyacetic Acid metabolite co-treated with Ethylenethiourea co-treated with desethylatrazine] results in increased positive regulation of nitric oxide biosynthetic process, in THP-1 Cells (PMID 37236337)
- Acetylcysteine inhibits the reaction [mancozeb results in increased positive regulation of reactive oxygen species biosynthetic process], in Lymphocytes, Cells, Cultured (PMID 27235710)
- lupeol inhibits the reaction [mancozeb results in increased positive regulation of reactive oxygen species biosynthetic process], in Lymphocytes, Cells, Cultured (PMID 27235710)
- mancozeb results in increased positive regulation of reactive oxygen species biosynthetic process, in Lymphocytes, Cells, Cultured (PMID 27235710)
- Acetylcysteine inhibits the reaction [mancozeb results in decreased positive regulation of superoxide dismutase activity], in Lymphocytes, Cells, Cultured (PMID 27235710)
- lupeol inhibits the reaction [mancozeb results in decreased positive regulation of superoxide dismutase activity], in Lymphocytes, Cells, Cultured (PMID 27235710)
- mancozeb results in decreased positive regulation of superoxide dismutase activity, in Lymphocytes, Cells, Cultured (PMID 27235710)
- [Sulfur co-treated with mancozeb] affects reactive oxygen species metabolic process, in Hep G2 Cells, Intracellular Space (PMID 35564597)
- [Sulfur co-treated with mancozeb] affects reactive oxygen species metabolic process, in A549 Cells, Intracellular Space (PMID 35564597)
- [[Sulfur co-treated with mancozeb] affects reactive oxygen species metabolic process] which results in increased abundance of Reactive Oxygen Species, in Hep G2 Cells, Intracellular Space (PMID 35564597)
- [[Sulfur co-treated with mancozeb] affects reactive oxygen species metabolic process] which results in increased abundance of Reactive Oxygen Species, in A549 Cells, Intracellular Space (PMID 35564597)
- [Sulfur co-treated with mancozeb co-treated with metrafenone] affects reactive oxygen species metabolic process, in Hep G2 Cells, Intracellular Space (PMID 35564597)
- [Sulfur co-treated with mancozeb co-treated with metrafenone] affects reactive oxygen species metabolic process, in A549 Cells, Intracellular Space (PMID 35564597)
- [[Sulfur co-treated with mancozeb co-treated with metrafenone] affects reactive oxygen species metabolic process] which results in increased abundance of Reactive Oxygen Species, in Hep G2 Cells, Intracellular Space (PMID 35564597)
- [[Sulfur co-treated with mancozeb co-treated with metrafenone] affects reactive oxygen species metabolic process] which results in increased abundance of Reactive Oxygen Species, in A549 Cells, Intracellular Space (PMID 35564597)
- [Sulfur co-treated with mancozeb] affects regulation of mitochondrial membrane potential, in A549 Cells, Mitochondria (PMID 35564597)
- [Sulfur co-treated with mancozeb] affects regulation of mitochondrial membrane potential, in Hep G2 Cells, Mitochondria (PMID 35564597)
- [Sulfur co-treated with mancozeb co-treated with metrafenone] affects regulation of mitochondrial membrane potential, in Hep G2 Cells, Mitochondria (PMID 35564597)
- [Sulfur co-treated with mancozeb co-treated with metrafenone] affects regulation of mitochondrial membrane potential, in A549 Cells, Mitochondria (PMID 35564597)
- [Sulfur co-treated with mancozeb co-treated with penconazole] affects regulation of mitochondrial membrane potential, in Hep G2 Cells, Mitochondria (PMID 35564597)
- [Sulfur co-treated with mancozeb co-treated with penconazole] affects regulation of mitochondrial membrane potential, in A549 Cells, Mitochondria (PMID 35564597)
- mancozeb results in decreased social behavior, in Brain (PMID 29847083)
